BioModels MODEL0404023805: Nutsch2005_phototaxis_noncyc_attractant_dark (part 4 of 6)

Publication: PMID 17708428

A quantitative model of the switch cycle of an archaeal flagellar motor and its sensory control, Nutsch et al, Biophys. J. 2005 ( 16192281 ) and del Rosario et al, IET Syst. Biol. 2007 ( 17708428 ). This is the non-cyclic model for spontaneous simulations used in creating Figure 5C of del Rosario 2007. The value plotted in the figure is ks*A_43(t)/max(ks*A_43(t)), where ks is a model parameter. In the figure, the asymmetric model with 10% and 50% increase in parameter R_cw are compared with data for spontaneous, repellent and attractant stimuli.
There are 5 SBML models provided:
spontaneous simulations (all light parameters Iuv, Ibl and Ior are zero)
repellent dark (sensor via SRII but with Ibl = 0)
repellent light (sensor via SRII)
attractant dark (sensor via SRI but with Iuv=Ior=0)
attractant light (sensor via SRI)
The 5 SBML files are "symmetric" models since the parameters in the clockwise and counter-clockwise directions are equal. For the asymmetric simulations in Figure 5c, parameter R_cw must be increased 10% and 50%.
We provide the following Matlab code to plot figure 5c using the Systems Biology Toolbox:
---- begining of Matlab code
myodeoptions = odeset('AbsTol', 1e-10, 'RelTol', 1e-8);
dark1 = linspace(0, 2, 1000);
lighton = linspace(2, 2+0.02, 100);
dark2 = linspace(2+0.02, 60, 1000);
%for spontaneous, no need to separate since all dark
tspan = [dark1,lighton(2:end),dark2(2:end)];
sbmodspont = SBmodel('Nutsch2005_phototaxis_noncyc_spont.xml');
sbmodrepdark = SBmodel('Nutsch2005_phototaxis_noncyc_rep_dark.xml');
sbmodreplight = SBmodel('Nutsch2005_phototaxis_noncyc_rep_light.xml');
sbmodattdark = SBmodel('Nutsch2005_phototaxis_noncyc_att_dark.xml');
sbmodattlight = SBmodel('Nutsch2005_phototaxis_noncyc_att_light.xml');
R_cw_nominal = SBparameters(sbmodspont, 'R_cw');
R_cw_10inc = R_cw_nominal + 0.1*R_cw_nominal;
R_cw_50inc = R_cw_nominal + 0.5*R_cw_nominal;
sbmodspont10 = SBparameters(sbmodspont, 'R_cw', R_cw_10inc);
sbmodspont50 = SBparameters(sbmodspont, 'R_cw', R_cw_50inc);
clear sbmodspont
sbmodrepdark10 = SBparameters(sbmodrepdark, 'R_cw', R_cw_10inc);
sbmodreplight10 = SBparameters(sbmodreplight, 'R_cw', R_cw_10inc);
sbmodrepdark50 = SBparameters(sbmodrepdark, 'R_cw', R_cw_50inc);
sbmodreplight50 = SBparameters(sbmodreplight, 'R_cw', R_cw_50inc);
clear sbmodrepdark sbmodreplight
sbmodattdark10 = SBparameters(sbmodattdark, 'R_cw', R_cw_10inc);
sbmodattlight10 = SBparameters(sbmodattlight, 'R_cw', R_cw_10inc);
sbmodattdark50 = SBparameters(sbmodattdark, 'R_cw', R_cw_50inc);
sbmodattlight50 = SBparameters(sbmodattlight, 'R_cw', R_cw_50inc);
clear sbmodattdark sbmodattlight
%Asymmetric Spontaneous Simulations, 10% increase in parameter R_cw
sboutput_spont_Rcw10 = SBsimulate(sbmodspont10, 'ode15s', tspan, [], myodeoptions);
%Asymmetric Spontaneous Simulations, 50% increase in parameter R_cw
sboutput_spont_Rcw50 = SBsimulate(sbmodspont50, 'ode15s', tspan, [], myodeoptions);
%Asymmetric Repellent Simulations, 10% increase in parameter R_cw
sboutput_rep_dark1_Rcw10 = SBsimulate(sbmodrepdark10, 'ode15s', dark1, [], myodeoptions);
initcondafterdark1 = sboutput_rep_dark1_Rcw10.statevalues(end,:);
sboutput_rep_light_Rcw10 = SBsimulate(sbmodreplight10, 'ode15s', lighton, initcondafterdark1, myodeoptions);
initcondafterlight = sboutput_rep_light_Rcw10.statevalues(end,:);
sboutput_rep_dark2_Rcw10 = SBsimulate(sbmodrepdark10, 'ode15s', dark2, initcondafterlight, myodeoptions);
%Asymmetric Repellent Simulations, 50% increase in parmaeter R_cw
sboutput_rep_dark1_Rcw50 = SBsimulate(sbmodrepdark50, 'ode15s', dark1, [], myodeoptions);
initcondafterdark1 = sboutput_rep_dark1_Rcw50.statevalues(end,:);
sboutput_rep_light_Rcw50 = SBsimulate(sbmodreplight50, 'ode15s', lighton, initcondafterdark1, myodeoptions);
initcondafterlight = sboutput_rep_light_Rcw50.statevalues(end,:);
sboutput_rep_dark2_Rcw50 = SBsimulate(sbmodrepdark50, 'ode15s', dark2, initcondafterlight, myodeoptions);
%Asymmetric Attractant Simulations, 10% increase in parameter R_cw
sboutput_att_dark1_Rcw10 = SBsimulate(sbmodattdark10, 'ode15s', dark1, [], myodeoptions);
initcondafterdark1 = sboutput_att_dark1_Rcw10.statevalues(end,:);
sboutput_att_light_Rcw10 = SBsimulate(sbmodattlight10, 'ode15s', lighton, initcondafterdark1, myodeoptions);
initcondafterlight = sboutput_att_light_Rcw10.statevalues(end,:);
sboutput_att_dark2_Rcw10 = SBsimulate(sbmodattdark10, 'ode15s', dark2, initcondafterlight, myodeoptions);
%Asymmetric Attractant Simulations, 50% increase in parameter R_cw
sboutput_att_dark1_Rcw50 = SBsimulate(sbmodattdark50, 'ode15s', dark1, [], myodeoptions);
initcondafterdark1 = sboutput_att_dark1_Rcw50.statevalues(end,:);
sboutput_att_light_Rcw50 = SBsimulate(sbmodattlight50, 'ode15s', lighton, initcondafterdark1, myodeoptions);
initcondafterlight = sboutput_att_light_Rcw50.statevalues(end,:);
sboutput_att_dark2_Rcw50 = SBsimulate(sbmodattdark50, 'ode15s', dark2, initcondafterlight, myodeoptions);
A44cwindex = stateindexSB(sbmodspont10, 'A_cw43');
A44ccwindex = stateindexSB(sbmodspont10, 'A_ccw43');
ks_cw = SBparameters(sbmodspont10, 'ks_cw');
ks_cc = SBparameters(sbmodspont10, 'ks_cc');
yfig5cspontRcw10 = (sboutput_spont_Rcw10.statevalues(:, A44cwindex)*ks_cw + sboutput_spont_Rcw10.statevalues(:, A44ccwindex)*ks_cc) / ...
max(sboutput_spont_Rcw10.statevalues(:, A44cwindex)*ks_cw + sboutput_spont_Rcw10.statevalues(:, A44ccwindex)*ks_cc);
yfig5cspontRcw50 = (sboutput_spont_Rcw50.statevalues(:, A44cwindex)*ks_cw + sboutput_spont_Rcw50.statevalues(:, A44ccwindex)*ks_cc) / ...
max(sboutput_spont_Rcw50.statevalues(:, A44cwindex)*ks_cw + sboutput_spont_Rcw50.statevalues(:, A44ccwindex)*ks_cc);
A44cwindex = stateindexSB(sbmodrepdark10, 'A_cw43');
A44ccwindex = stateindexSB(sbmodrepdark10, 'A_ccw43');
ks_cw = SBparameters(sbmodrepdark10, 'ks_cw');
ks_cc = SBparameters(sbmodrepdark10, 'ks_cc');
tfig5crepRcw10 = [sboutput_rep_dark1_Rcw10.time(:)', sboutput_rep_light_Rcw10.time(:)', sboutput_rep_dark2_Rcw10.time(:)'];
A44cwrepRcw10 = [sboutput_rep_dark1_Rcw10.statevalues(:, A44cwindex);
sboutput_rep_light_Rcw10.statevalues(:, A44cwindex);
sboutput_rep_dark2_Rcw10.statevalues(:, A44cwindex)];
A44ccwrepRcw10 = [sboutput_rep_dark1_Rcw10.statevalues(:, A44ccwindex);
sboutput_rep_light_Rcw10.statevalues(:, A44ccwindex);
sboutput_rep_dark2_Rcw10.statevalues(:, A44ccwindex)];
yfig5crepRcw10 = (A44cwrepRcw10*ks_cw + A44ccwrepRcw10*ks_cc) / ...
max(A44cwrepRcw10*ks_cw + A44ccwrepRcw10*ks_cc);
tfig5crepRcw50 = [sboutput_rep_dark1_Rcw50.time(:)', sboutput_rep_light_Rcw50.time(:)', sboutput_rep_dark2_Rcw50.time(:)'];
A44cwrepRcw50 = [sboutput_rep_dark1_Rcw50.statevalues(:, A44cwindex);
sboutput_rep_light_Rcw50.statevalues(:, A44cwindex);
sboutput_rep_dark2_Rcw50.statevalues(:, A44cwindex)];
A44ccwrepRcw50 = [sboutput_rep_dark1_Rcw50.statevalues(:, A44ccwindex);
sboutput_rep_light_Rcw50.statevalues(:, A44ccwindex);
sboutput_rep_dark2_Rcw50.statevalues(:, A44ccwindex)];
yfig5crepRcw50 = (A44cwrepRcw50*ks_cw + A44ccwrepRcw50*ks_cc) / ...
max(A44cwrepRcw50*ks_cw + A44ccwrepRcw50*ks_cc);
A44cwindex = stateindexSB(sbmodattdark10, 'A_cw43');
A44ccwindex = stateindexSB(sbmodattdark10, 'A_ccw43');
ks_cw = SBparameters(sbmodattdark10, 'ks_cw');
ks_cc = SBparameters(sbmodattdark10, 'ks_cc');
tfig5cattRcw10 = [sboutput_att_dark1_Rcw10.time(:)', sboutput_att_light_Rcw10.time(:)', sboutput_att_dark2_Rcw10.time(:)'];
A44cwattRcw10 = [sboutput_att_dark1_Rcw10.statevalues(:, A44cwindex);
sboutput_att_light_Rcw10.statevalues(:, A44cwindex);
sboutput_att_dark2_Rcw10.statevalues(:, A44cwindex)];
A44ccwattRcw10 = [sboutput_att_dark1_Rcw10.statevalues(:, A44ccwindex);
sboutput_att_light_Rcw10.statevalues(:, A44ccwindex);
sboutput_att_dark2_Rcw10.statevalues(:, A44ccwindex)];
yfig5cattRcw10 = (A44cwattRcw10*ks_cw + A44ccwattRcw10*ks_cc) / ...
max(A44cwattRcw10*ks_cw + A44ccwattRcw10*ks_cc);
tfig5cattRcw50 = [sboutput_att_dark1_Rcw50.time(:)', sboutput_att_light_Rcw50.time(:)', sboutput_att_dark2_Rcw50.time(:)'];
A44cwattRcw50 = [sboutput_att_dark1_Rcw50.statevalues(:, A44cwindex);
sboutput_att_light_Rcw50.statevalues(:, A44cwindex);
sboutput_att_dark2_Rcw50.statevalues(:, A44cwindex)];
A44ccwattRcw50 = [sboutput_att_dark1_Rcw50.statevalues(:, A44ccwindex);
sboutput_att_light_Rcw50.statevalues(:, A44ccwindex);
sboutput_att_dark2_Rcw50.statevalues(:, A44ccwindex)];
yfig5cattRcw50 = (A44cwattRcw50*ks_cw + A44ccwattRcw50*ks_cc) / ...
max(A44cwattRcw50*ks_cw + A44ccwattRcw50*ks_cc);
figure
plot(tfig5crepRcw10, yfig5crepRcw10, 'y', 'linewidth', 2)
hold on
plot(tfig5crepRcw50, yfig5crepRcw50, 'k')
legend('R_{cw} increased 10%', 'R_{cw} increased 50%')
plot(sboutput_spont_Rcw10.time, yfig5cspontRcw10, 'y', 'linewidth', 2)
plot(sboutput_spont_Rcw50.time, yfig5cspontRcw50, 'k')
plot(tfig5cattRcw10, yfig5cattRcw10, 'y', 'linewidth', 2)
plot(tfig5cattRcw50, yfig5cattRcw50, 'k')
grid on
myaxis = axis; axis([0 60 0 1.2])
text(1, 1.1, 'repellent'); text(10, 1.1, 'spontaneous'); text(25, 1.1, 'attractant')
xlabel('time, s'); y

394. C_ccw20diss: C_ccw20 => C_ccw19
   rate = C_ccw20 * 20 * kdissC_cc
   with kdissC_cc = 0.03338
395. C_cw21diss: C_cw21 => C_cw20
   rate = C_cw21 * 21 * kdissC_cw
   with kdissC_cw = 0.03338
396. C_ccw21diss: C_ccw21 => C_ccw20
   rate = C_ccw21 * 21 * kdissC_cc
   with kdissC_cc = 0.03338
397. C_cw22diss: C_cw22 => C_cw21
   rate = C_cw22 * 22 * kdissC_cw
   with kdissC_cw = 0.03338
398. C_ccw22diss: C_ccw22 => C_ccw21
   rate = C_ccw22 * 22 * kdissC_cc
   with kdissC_cc = 0.03338
399. C_cw23diss: C_cw23 => C_cw22
   rate = C_cw23 * 23 * kdissC_cw
   with kdissC_cw = 0.03338
400. C_ccw23diss: C_ccw23 => C_ccw22
   rate = C_ccw23 * 23 * kdissC_cc
   with kdissC_cc = 0.03338
401. C_cw24diss: C_cw24 => C_cw23
   rate = C_cw24 * 24 * kdissC_cw
   with kdissC_cw = 0.03338
402. C_ccw24diss: C_ccw24 => C_ccw23
   rate = C_ccw24 * 24 * kdissC_cc
   with kdissC_cc = 0.03338
403. C_cw25diss: C_cw25 => C_cw24
   rate = C_cw25 * 25 * kdissC_cw
   with kdissC_cw = 0.03338
404. C_ccw25diss: C_ccw25 => C_ccw24
   rate = C_ccw25 * 25 * kdissC_cc
   with kdissC_cc = 0.03338
405. C_cw26diss: C_cw26 => C_cw25
   rate = C_cw26 * 26 * kdissC_cw
   with kdissC_cw = 0.03338
406. C_ccw26diss: C_ccw26 => C_ccw25
   rate = C_ccw26 * 26 * kdissC_cc
   with kdissC_cc = 0.03338
407. C_cw27diss: C_cw27 => C_cw26
   rate = C_cw27 * 27 * kdissC_cw
   with kdissC_cw = 0.03338
408. C_ccw27diss: C_ccw27 => C_ccw26
   rate = C_ccw27 * 27 * kdissC_cc
   with kdissC_cc = 0.03338
409. C_cw28diss: C_cw28 => C_cw27
   rate = C_cw28 * 28 * kdissC_cw
   with kdissC_cw = 0.03338
410. C_ccw28diss: C_ccw28 => C_ccw27
   rate = C_ccw28 * 28 * kdissC_cc
   with kdissC_cc = 0.03338
411. C_cw29diss: C_cw29 => C_cw28
   rate = C_cw29 * 29 * kdissC_cw
   with kdissC_cw = 0.03338
412. C_ccw29diss: C_ccw29 => C_ccw28
   rate = C_ccw29 * 29 * kdissC_cc
   with kdissC_cc = 0.03338
413. C_cw30diss: C_cw30 => C_cw29
   rate = C_cw30 * 30 * kdissC_cw
   with kdissC_cw = 0.03338
414. C_ccw30diss: C_ccw30 => C_ccw29
   rate = C_ccw30 * 30 * kdissC_cc
   with kdissC_cc = 0.03338
415. C_cw31diss: C_cw31 => C_cw30
   rate = C_cw31 * 31 * kdissC_cw
   with kdissC_cw = 0.03338
416. C_ccw31diss: C_ccw31 => C_ccw30
   rate = C_ccw31 * 31 * kdissC_cc
   with kdissC_cc = 0.03338
417. C_cw32diss: C_cw32 => C_cw31
   rate = C_cw32 * 32 * kdissC_cw
   with kdissC_cw = 0.03338
418. C_ccw32diss: C_ccw32 => C_ccw31
   rate = C_ccw32 * 32 * kdissC_cc
   with kdissC_cc = 0.03338
419. C_cw33diss: C_cw33 => C_cw32
   rate = C_cw33 * 33 * kdissC_cw
   with kdissC_cw = 0.03338
420. C_ccw33diss: C_ccw33 => C_ccw32
   rate = C_ccw33 * 33 * kdissC_cc
   with kdissC_cc = 0.03338
421. C_cw34diss: C_cw34 => C_cw33
   rate = C_cw34 * 34 * kdissC_cw
   with kdissC_cw = 0.03338
422. C_ccw34diss: C_ccw34 => C_ccw33
   rate = C_ccw34 * 34 * kdissC_cc
   with kdissC_cc = 0.03338
423. C_cw35diss: C_cw35 => C_cw34
   rate = C_cw35 * 35 * kdissC_cw
   with kdissC_cw = 0.03338
424. C_ccw35diss: C_ccw35 => C_ccw34
   rate = C_ccw35 * 35 * kdissC_cc
   with kdissC_cc = 0.03338
425. C_cw36diss: C_cw36 => C_cw35
   rate = C_cw36 * 36 * kdissC_cw
   with kdissC_cw = 0.03338
426. C_ccw36diss: C_ccw36 => C_ccw35
   rate = C_ccw36 * 36 * kdissC_cc
   with kdissC_cc = 0.03338
427. C_cw37diss: C_cw37 => C_cw36
   rate = C_cw37 * 37 * kdissC_cw
   with kdissC_cw = 0.03338
428. C_ccw37diss: C_ccw37 => C_ccw36
   rate = C_ccw37 * 37 * kdissC_cc
   with kdissC_cc = 0.03338
429. C_cw38diss: C_cw38 => C_cw37
   rate = C_cw38 * 38 * kdissC_cw
   with kdissC_cw = 0.03338
430. C_ccw38diss: C_ccw38 => C_ccw37
   rate = C_ccw38 * 38 * kdissC_cc
   with kdissC_cc = 0.03338
431. C_cw39diss: C_cw39 => C_cw38
   rate = C_cw39 * 39 * kdissC_cw
   with kdissC_cw = 0.03338
432. C_ccw39diss: C_ccw39 => C_ccw38
   rate = C_ccw39 * 39 * kdissC_cc
   with kdissC_cc = 0.03338
433. C_cw40diss: C_cw40 => C_cw39
   rate = C_cw40 * 40 * kdissC_cw
   with kdissC_cw = 0.03338
434. C_ccw40diss: C_ccw40 => C_ccw39
   rate = C_ccw40 * 40 * kdissC_cc
   with kdissC_cc = 0.03338
435. C_cw41diss: C_cw41 => C_cw40
   rate = C_cw41 * 41 * kdissC_cw
   with kdissC_cw = 0.03338
436. C_ccw41diss: C_ccw41 => C_ccw40
   rate = C_ccw41 * 41 * kdissC_cc
   with kdissC_cc = 0.03338
437. C_cw42diss: C_cw42 => C_cw41
   rate = C_cw42 * 42 * kdissC_cw
   with kdissC_cw = 0.03338
438. C_ccw42diss: C_ccw42 => C_ccw41
   rate = C_ccw42 * 42 * kdissC_cc
   with kdissC_cc = 0.03338
439. C_cw43diss: C_cw43 => C_cw42
   rate = C_cw43 * 43 * kdissC_cw
   with kdissC_cw = 0.03338
440. C_ccw43diss: C_ccw43 => C_ccw42
   rate = C_ccw43 * 43 * kdissC_cc
   with kdissC_cc = 0.03338
441. C_cw44diss: C_cw44 => C_cw43
   rate = C_cw44 * 44 * kdissC_cw
   with kdissC_cw = 0.03338
442. C_ccw44diss: C_ccw44 => C_ccw43
   rate = C_ccw44 * 44 * kdissC_cc
   with kdissC_cc = 0.03338
443. C_cw0toA0_cw: C_cw0 => A_cw0
   rate = C_cw0 * k20_cw * exp(0 * C_cw)
   with k20_cw = 2.07e-09, C_cw = 0.6
444. C_ccw0toA0_ccw: C_ccw0 => A_ccw0
   rate = C_ccw0 * k20_cc * exp(0 * C_cc)
   with k20_cc = 2.07e-09, C_cc = 0.6
445. C_cw1toA0_cw: C_cw1 => A_cw0
   rate = C_cw1 * k20_cw * exp(1 * C_cw)
   with k20_cw = 2.07e-09, C_cw = 0.6
446. C_ccw1toA0_ccw: C_ccw1 => A_ccw0
   rate = C_ccw1 * k20_cc * exp(1 * C_cc)
   with k20_cc = 2.07e-09, C_cc = 0.6
447. C_cw2toA0_cw: C_cw2 => A_cw0
   rate = C_cw2 * k20_cw * exp(2 * C_cw)
   with k20_cw = 2.07e-09, C_cw = 0.6
448. C_ccw2toA0_ccw: C_ccw2 => A_ccw0
   rate = C_ccw2 * k20_cc * exp(2 * C_cc)
   with k20_cc = 2.07e-09, C_cc = 0.6
449. C_cw3toA0_cw: C_cw3 => A_cw0
   rate = C_cw3 * k20_cw * exp(3 * C_cw)
   with k20_cw = 2.07e-09, C_cw = 0.6
450. C_ccw3toA0_ccw: C_ccw3 => A_ccw0
   rate = C_ccw3 * k20_cc * exp(3 * C_cc)
   with k20_cc = 2.07e-09, C_cc = 0.6
451. C_cw4toA0_cw: C_cw4 => A_cw0
   rate = C_cw4 * k20_cw * exp(4 * C_cw)
   with k20_cw = 2.07e-09, C_cw = 0.6
452. C_ccw4toA0_ccw: C_ccw4 => A_ccw0
   rate = C_ccw4 * k20_cc * exp(4 * C_cc)
   with k20_cc = 2.07e-09, C_cc = 0.6
453. C_cw5toA0_cw: C_cw5 => A_cw0
   rate = C_cw5 * k20_cw * exp(5 * C_cw)
   with k20_cw = 2.07e-09, C_cw = 0.6
454. C_ccw5toA0_ccw: C_ccw5 => A_ccw0
   rate = C_ccw5 * k20_cc * exp(5 * C_cc)
   with k20_cc = 2.07e-09, C_cc = 0.6
455. C_cw6toA0_cw: C_cw6 => A_cw0
   rate = C_cw6 * k20_cw * exp(6 * C_cw)
   with k20_cw = 2.07e-09, C_cw = 0.6
456. C_ccw6toA0_ccw: C_ccw6 => A_ccw0
   rate = C_ccw6 * k20_cc * exp(6 * C_cc)
   with k20_cc = 2.07e-09, C_cc = 0.6
457. C_cw7toA0_cw: C_cw7 => A_cw0
   rate = C_cw7 * k20_cw * exp(7 * C_cw)
   with k20_cw = 2.07e-09, C_cw = 0.6
458. C_ccw7toA0_ccw: C_ccw7 => A_ccw0
   rate = C_ccw7 * k20_cc * exp(7 * C_cc)
   with k20_cc = 2.07e-09, C_cc = 0.6
459. C_cw8toA0_cw: C_cw8 => A_cw0
   rate = C_cw8 * k20_cw * exp(8 * C_cw)
   with k20_cw = 2.07e-09, C_cw = 0.6
460. C_ccw8toA0_ccw: C_ccw8 => A_ccw0
   rate = C_ccw8 * k20_cc * exp(8 * C_cc)
   with k20_cc = 2.07e-09, C_cc = 0.6
461. C_cw9toA0_cw: C_cw9 => A_cw0
   rate = C_cw9 * k20_cw * exp(9 * C_cw)
   with k20_cw = 2.07e-09, C_cw = 0.6
462. C_ccw9toA0_ccw: C_ccw9 => A_ccw0
   rate = C_ccw9 * k20_cc * exp(9 * C_cc)
   with k20_cc = 2.07e-09, C_cc = 0.6
463. C_cw10toA0_cw: C_cw10 => A_cw0
   rate = C_cw10 * k20_cw * exp(10 * C_cw)
   with k20_cw = 2.07e-09, C_cw = 0.6
464. C_ccw10toA0_ccw: C_ccw10 => A_ccw0
   rate = C_ccw10 * k20_cc * exp(10 * C_cc)
   with k20_cc = 2.07e-09, C_cc = 0.6
465. C_cw11toA0_cw: C_cw11 => A_cw0
   rate = C_cw11 * k20_cw * exp(11 * C_cw)
   with k20_cw = 2.07e-09, C_cw = 0.6
466. C_ccw11toA0_ccw: C_ccw11 => A_ccw0
   rate = C_ccw11 * k20_cc * exp(11 * C_cc)
   with k20_cc = 2.07e-09, C_cc = 0.6
467. C_cw12toA0_cw: C_cw12 => A_cw0
   rate = C_cw12 * k20_cw * exp(12 * C_cw)
   with k20_cw = 2.07e-09, C_cw = 0.6
468. C_ccw12toA0_ccw: C_ccw12 => A_ccw0
   rate = C_ccw12 * k20_cc * exp(12 * C_cc)
   with k20_cc = 2.07e-09, C_cc = 0.6
469. C_cw13toA0_cw: C_cw13 => A_cw0
   rate = C_cw13 * k20_cw * exp(13 * C_cw)
   with k20_cw = 2.07e-09, C_cw = 0.6
470. C_ccw13toA0_ccw: C_ccw13 => A_ccw0
   rate = C_ccw13 * k20_cc * exp(13 * C_cc)
   with k20_cc = 2.07e-09, C_cc = 0.6
471. C_cw14toA0_cw: C_cw14 => A_cw0
   rate = C_cw14 * k20_cw * exp(14 * C_cw)
   with k20_cw = 2.07e-09, C_cw = 0.6
472. C_ccw14toA0_ccw: C_ccw14 => A_ccw0
   rate = C_ccw14 * k20_cc * exp(14 * C_cc)
   with k20_cc = 2.07e-09, C_cc = 0.6
473. C_cw15toA0_cw: C_cw15 => A_cw0
   rate = C_cw15 * k20_cw * exp(15 * C_cw)
   with k20_cw = 2.07e-09, C_cw = 0.6
474. C_ccw15toA0_ccw: C_ccw15 => A_ccw0
   rate = C_ccw15 * k20_cc * exp(15 * C_cc)
   with k20_cc = 2.07e-09, C_cc = 0.6
475. C_cw16toA0_cw: C_cw16 => A_cw0
   rate = C_cw16 * k20_cw * exp(16 * C_cw)
   with k20_cw = 2.07e-09, C_cw = 0.6
476. C_ccw16toA0_ccw: C_ccw16 => A_ccw0
   rate = C_ccw16 * k20_cc * exp(16 * C_cc)
   with k20_cc = 2.07e-09, C_cc = 0.6
477. C_cw17toA0_cw: C_cw17 => A_cw0
   rate = C_cw17 * k20_cw * exp(17 * C_cw)
   with k20_cw = 2.07e-09, C_cw = 0.6
478. C_ccw17toA0_ccw: C_ccw17 => A_ccw0
   rate = C_ccw17 * k20_cc * exp(17 * C_cc)
   with k20_cc = 2.07e-09, C_cc = 0.6
479. C_cw18toA0_cw: C_cw18 => A_cw0
   rate = C_cw18 * k20_cw * exp(18 * C_cw)
   with k20_cw = 2.07e-09, C_cw = 0.6
480. C_ccw18toA0_ccw: C_ccw18 => A_ccw0
   rate = C_ccw18 * k20_cc * exp(18 * C_cc)
   with k20_cc = 2.07e-09, C_cc = 0.6
481. C_cw19toA0_cw: C_cw19 => A_cw0
   rate = C_cw19 * k20_cw * exp(19 * C_cw)
   with k20_cw = 2.07e-09, C_cw = 0.6
482. C_ccw19toA0_ccw: C_ccw19 => A_ccw0
   rate = C_ccw19 * k20_cc * exp(19 * C_cc)
   with k20_cc = 2.07e-09, C_cc = 0.6
483. C_cw20toA0_cw: C_cw20 => A_cw0
   rate = C_cw20 * k20_cw * exp(20 * C_cw)
   with k20_cw = 2.07e-09, C_cw = 0.6
484. C_ccw20toA0_ccw: C_ccw20 => A_ccw0
   rate = C_ccw20 * k20_cc * exp(20 * C_cc)
   with k20_cc = 2.07e-09, C_cc = 0.6
485. C_cw21toA0_cw: C_cw21 => A_cw0
   rate = C_cw21 * k20_cw * exp(21 * C_cw)
   with k20_cw = 2.07e-09, C_cw = 0.6
486. C_ccw21toA0_ccw: C_ccw21 => A_ccw0
   rate = C_ccw21 * k20_cc * exp(21 * C_cc)
   with k20_cc = 2.07e-09, C_cc = 0.6
487. C_cw22toA0_cw: C_cw22 => A_cw0
   rate = C_cw22 * k20_cw * exp(22 * C_cw)
   with k20_cw = 2.07e-09, C_cw = 0.6
488. C_ccw22toA0_ccw: C_ccw22 => A_ccw0
   rate = C_ccw22 * k20_cc * exp(22 * C_cc)
   with k20_cc = 2.07e-09, C_cc = 0.6
489. C_cw23toA0_cw: C_cw23 => A_cw0
   rate = C_cw23 * k20_cw * exp(23 * C_cw)
   with k20_cw = 2.07e-09, C_cw = 0.6
490. C_ccw23toA0_ccw: C_ccw23 => A_ccw0
   rate = C_ccw23 * k20_cc * exp(23 * C_cc)
   with k20_cc = 2.07e-09, C_cc = 0.6
491. C_cw24toA0_cw: C_cw24 => A_cw0
   rate = C_cw24 * k20_cw * exp(24 * C_cw)
   with k20_cw = 2.07e-09, C_cw = 0.6
492. C_ccw24toA0_ccw: C_ccw24 => A_ccw0
   rate = C_ccw24 * k20_cc * exp(24 * C_cc)
   with k20_cc = 2.07e-09, C_cc = 0.6
493. C_cw25toA0_cw: C_cw25 => A_cw0
   rate = C_cw25 * k20_cw * exp(25 * C_cw)
   with k20_cw = 2.07e-09, C_cw = 0.6
494. C_ccw25toA0_ccw: C_ccw25 => A_ccw0
   rate = C_ccw25 * k20_cc * exp(25 * C_cc)
   with k20_cc = 2.07e-09, C_cc = 0.6
495. C_cw26toA0_cw: C_cw26 => A_cw0
   rate = C_cw26 * k20_cw * exp(26 * C_cw)
   with k20_cw = 2.07e-09, C_cw = 0.6
496. C_ccw26toA0_ccw: C_ccw26 => A_ccw0
   rate = C_ccw26 * k20_cc * exp(26 * C_cc)
   with k20_cc = 2.07e-09, C_cc = 0.6
497. C_cw27toA0_cw: C_cw27 => A_cw0
   rate = C_cw27 * k20_cw * exp(27 * C_cw)
   with k20_cw = 2.07e-09, C_cw = 0.6
498. C_ccw27toA0_ccw: C_ccw27 => A_ccw0
   rate = C_ccw27 * k20_cc * exp(27 * C_cc)
   with k20_cc = 2.07e-09, C_cc = 0.6
499. C_cw28toA0_cw: C_cw28 => A_cw0
   rate = C_cw28 * k20_cw * exp(28 * C_cw)
   with k20_cw = 2.07e-09, C_cw = 0.6
500. C_ccw28toA0_ccw: C_ccw28 => A_ccw0
   rate = C_ccw28 * k20_cc * exp(28 * C_cc)
   with k20_cc = 2.07e-09, C_cc = 0.6
501. C_cw29toA0_cw: C_cw29 => A_cw0
   rate = C_cw29 * k20_cw * exp(29 * C_cw)
   with k20_cw = 2.07e-09, C_cw = 0.6
502. C_ccw29toA0_ccw: C_ccw29 => A_ccw0
   rate = C_ccw29 * k20_cc * exp(29 * C_cc)
   with k20_cc = 2.07e-09, C_cc = 0.6
503. C_cw30toA0_cw: C_cw30 => A_cw0
   rate = C_cw30 * k20_cw * exp(30 * C_cw)
   with k20_cw = 2.07e-09, C_cw = 0.6
504. C_ccw30toA0_ccw: C_ccw30 => A_ccw0
   rate = C_ccw30 * k20_cc * exp(30 * C_cc)
   with k20_cc = 2.07e-09, C_cc = 0.6
505. C_cw31toA0_cw: C_cw31 => A_cw0
   rate = C_cw31 * k20_cw * exp(31 * C_cw)
   with k20_cw = 2.07e-09, C_cw = 0.6
506. C_ccw31toA0_ccw: C_ccw31 => A_ccw0
   rate = C_ccw31 * k20_cc * exp(31 * C_cc)
   with k20_cc = 2.07e-09, C_cc = 0.6
507. C_cw32toA0_cw: C_cw32 => A_cw0
   rate = C_cw32 * k20_cw * exp(32 * C_cw)
   with k20_cw = 2.07e-09, C_cw = 0.6
508. C_ccw32toA0_ccw: C_ccw32 => A_ccw0
   rate = C_ccw32 * k20_cc * exp(32 * C_cc)
   with k20_cc = 2.07e-09, C_cc = 0.6
509. C_cw33toA0_cw: C_cw33 => A_cw0
   rate = C_cw33 * k20_cw * exp(33 * C_cw)
   with k20_cw = 2.07e-09, C_cw = 0.6
510. C_ccw33toA0_ccw: C_ccw33 => A_ccw0
   rate = C_ccw33 * k20_cc * exp(33 * C_cc)
   with k20_cc = 2.07e-09, C_cc = 0.6
511. C_cw34toA0_cw: C_cw34 => A_cw0
   rate = C_cw34 * k20_cw * exp(34 * C_cw)
   with k20_cw = 2.07e-09, C_cw = 0.6
512. C_ccw34toA0_ccw: C_ccw34 => A_ccw0
   rate = C_ccw34 * k20_cc * exp(34 * C_cc)
   with k20_cc = 2.07e-09, C_cc = 0.6
513. C_cw35toA0_cw: C_cw35 => A_cw0
   rate = C_cw35 * k20_cw * exp(35 * C_cw)
   with k20_cw = 2.07e-09, C_cw = 0.6
514. C_ccw35toA0_ccw: C_ccw35 => A_ccw0
   rate = C_ccw35 * k20_cc * exp(35 * C_cc)
   with k20_cc = 2.07e-09, C_cc = 0.6
515. C_cw36toA0_cw: C_cw36 => A_cw0
   rate = C_cw36 * k20_cw * exp(36 * C_cw)
   with k20_cw = 2.07e-09, C_cw = 0.6
516. C_ccw36toA0_ccw: C_ccw36 => A_ccw0
   rate = C_ccw36 * k20_cc * exp(36 * C_cc)
   with k20_cc = 2.07e-09, C_cc = 0.6
517. C_cw37toA0_cw: C_cw37 => A_cw0
   rate = C_cw37 * k20_cw * exp(37 * C_cw)
   with k20_cw = 2.07e-09, C_cw = 0.6
518. C_ccw37toA0_ccw: C_ccw37 => A_ccw0
   rate = C_ccw37 * k20_cc * exp(37 * C_cc)
   with k20_cc = 2.07e-09, C_cc = 0.6
519. C_cw38toA0_cw: C_cw38 => A_cw0
   rate = C_cw38 * k20_cw * exp(38 * C_cw)
   with k20_cw = 2.07e-09, C_cw = 0.6
520. C_ccw38toA0_ccw: C_ccw38 => A_ccw0
   rate = C_ccw38 * k20_cc * exp(38 * C_cc)
   with k20_cc = 2.07e-09, C_cc = 0.6
521. C_cw39toA0_cw: C_cw39 => A_cw0
   rate = C_cw39 * k20_cw * exp(39 * C_cw)
   with k20_cw = 2.07e-09, C_cw = 0.6
522. C_ccw39toA0_ccw: C_ccw39 => A_ccw0
   rate = C_ccw39 * k20_cc * exp(39 * C_cc)
   with k20_cc = 2.07e-09, C_cc = 0.6
523. C_cw40toA0_cw: C_cw40 => A_cw0
   rate = C_cw40 * k20_cw * exp(40 * C_cw)
   with k20_cw = 2.07e-09, C_cw = 0.6
524. C_ccw40toA0_ccw: C_ccw40 => A_ccw0
   rate = C_ccw40 * k20_cc * exp(40 * C_cc)
   with k20_cc = 2.07e-09, C_cc = 0.6
525. C_cw41toA0_cw: C_cw41 => A_cw0
   rate = C_cw41 * k20_cw * exp(41 * C_cw)
   with k20_cw = 2.07e-09, C_cw = 0.6
526. C_ccw41toA0_ccw: C_ccw41 => A_ccw0
   rate = C_ccw41 * k20_cc * exp(41 * C_cc)
   with k20_cc = 2.07e-09, C_cc = 0.6
527. C_cw42toA0_cw: C_cw42 => A_cw0
   rate = C_cw42 * k20_cw * exp(42 * C_cw)
   with k20_cw = 2.07e-09, C_cw = 0.6
528. C_ccw42toA0_ccw: C_ccw42 => A_ccw0
   rate = C_ccw42 * k20_cc * exp(42 * C_cc)
   with k20_cc = 2.07e-09, C_cc = 0.6
529. C_cw43toA0_cw: C_cw43 => A_cw0
   rate = C_cw43 * k20_cw * exp(43 * C_cw)
   with k20_cw = 2.07e-09, C_cw = 0.6
530. C_ccw43toA0_ccw: C_ccw43 => A_ccw0
   rate = C_ccw43 * k20_cc * exp(43 * C_cc)
   with k20_cc = 2.07e-09, C_cc = 0.6
531. C_cw44toA0_cw: C_cw44 => A_cw0
   rate = C_cw44 * k20_cw * exp(44 * C_cw)
   with k20_cw = 2.07e-09, C_cw = 0.6
532. C_ccw44toA0_ccw: C_ccw44 => A_ccw0
   rate = C_ccw44 * k20_cc * exp(44 * C_cc)
   with k20_cc = 2.07e-09, C_cc = 0.6
533. Aconfchange_cw0: A_cw0 => A_cw1
   rate = A_cw0 * (44 - 0) * ks_cw
   with ks_cw = 7
534. Aconfchange_ccw0: A_ccw0 => A_ccw1
   rate = A_ccw0 * (44 - 0) * ks_cc
   with ks_cc = 7
535. Aconfchange_cw1: A_cw1 => A_cw2
   rate = A_cw1 * (44 - 1) * ks_cw
   with ks_cw = 7
536. Aconfchange_ccw1: A_ccw1 => A_ccw2
   rate = A_ccw1 * (44 - 1) * ks_cc
   with ks_cc = 7
537. Aconfchange_cw2: A_cw2 => A_cw3
   rate = A_cw2 * (44 - 2) * ks_cw
   with ks_cw = 7
538. Aconfchange_ccw2: A_ccw2 => A_ccw3
   rate = A_ccw2 * (44 - 2) * ks_cc
   with ks_cc = 7
539. Aconfchange_cw3: A_cw3 => A_cw4
   rate = A_cw3 * (44 - 3) * ks_cw
   with ks_cw = 7
540. Aconfchange_ccw3: A_ccw3 => A_ccw4
   rate = A_ccw3 * (44 - 3) * ks_cc
   with ks_cc = 7
541. Aconfchange_cw4: A_cw4 => A_cw5
   rate = A_cw4 * (44 - 4) * ks_cw
   with ks_cw = 7
542. Aconfchange_ccw4: A_ccw4 => A_ccw5
   rate = A_ccw4 * (44 - 4) * ks_cc
   with ks_cc = 7
543. Aconfchange_cw5: A_cw5 => A_cw6
   rate = A_cw5 * (44 - 5) * ks_cw
   with ks_cw = 7
544. Aconfchange_ccw5: A_ccw5 => A_ccw6
   rate = A_ccw5 * (44 - 5) * ks_cc
   with ks_cc = 7
545. Aconfchange_cw6: A_cw6 => A_cw7
   rate = A_cw6 * (44 - 6) * ks_cw
   with ks_cw = 7
546. Aconfchange_ccw6: A_ccw6 => A_ccw7
   rate = A_ccw6 * (44 - 6) * ks_cc
   with ks_cc = 7
547. Aconfchange_cw7: A_cw7 => A_cw8
   rate = A_cw7 * (44 - 7) * ks_cw
   with ks_cw = 7
548. Aconfchange_ccw7: A_ccw7 => A_ccw8
   rate = A_ccw7 * (44 - 7) * ks_cc
   with ks_cc = 7
549. Aconfchange_cw8: A_cw8 => A_cw9
   rate = A_cw8 * (44 - 8) * ks_cw
   with ks_cw = 7
550. Aconfchange_ccw8: A_ccw8 => A_ccw9
   rate = A_ccw8 * (44 - 8) * ks_cc
   with ks_cc = 7
551. Aconfchange_cw9: A_cw9 => A_cw10
   rate = A_cw9 * (44 - 9) * ks_cw
   with ks_cw = 7
552. Aconfchange_ccw9: A_ccw9 => A_ccw10
   rate = A_ccw9 * (44 - 9) * ks_cc
   with ks_cc = 7
553. Aconfchange_cw10: A_cw10 => A_cw11
   rate = A_cw10 * (44 - 10) * ks_cw
   with ks_cw = 7
554. Aconfchange_ccw10: A_ccw10 => A_ccw11
   rate = A_ccw10 * (44 - 10) * ks_cc
   with ks_cc = 7
555. Aconfchange_cw11: A_cw11 => A_cw12
   rate = A_cw11 * (44 - 11) * ks_cw
   with ks_cw = 7
556. Aconfchange_ccw11: A_ccw11 => A_ccw12
   rate = A_ccw11 * (44 - 11) * ks_cc
   with ks_cc = 7
557. Aconfchange_cw12: A_cw12 => A_cw13
   rate = A_cw12 * (44 - 12) * ks_cw
   with ks_cw = 7
558. Aconfchange_ccw12: A_ccw12 => A_ccw13
   rate = A_ccw12 * (44 - 12) * ks_cc
   with ks_cc = 7
559. Aconfchange_cw13: A_cw13 => A_cw14
   rate = A_cw13 * (44 - 13) * ks_cw
   with ks_cw = 7
560. Aconfchange_ccw13: A_ccw13 => A_ccw14
   rate = A_ccw13 * (44 - 13) * ks_cc
   with ks_cc = 7
561. Aconfchange_cw14: A_cw14 => A_cw15
   rate = A_cw14 * (44 - 14) * ks_cw
   with ks_cw = 7
562. Aconfchange_ccw14: A_ccw14 => A_ccw15
   rate = A_ccw14 * (44 - 14) * ks_cc
   with ks_cc = 7
563. Aconfchange_cw15: A_cw15 => A_cw16
   rate = A_cw15 * (44 - 15) * ks_cw
   with ks_cw = 7
564. Aconfchange_ccw15: A_ccw15 => A_ccw16
   rate = A_ccw15 * (44 - 15) * ks_cc
   with ks_cc = 7
565. Aconfchange_cw16: A_cw16 => A_cw17
   rate = A_cw16 * (44 - 16) * ks_cw
   with ks_cw = 7
566. Aconfchange_ccw16: A_ccw16 => A_ccw17
   rate = A_ccw16 * (44 - 16) * ks_cc
   with ks_cc = 7
567. Aconfchange_cw17: A_cw17 => A_cw18
   rate = A_cw17 * (44 - 17) * ks_cw
   with ks_cw = 7
568. Aconfchange_ccw17: A_ccw17 => A_ccw18
   rate = A_ccw17 * (44 - 17) * ks_cc
   with ks_cc = 7
569. Aconfchange_cw18: A_cw18 => A_cw19
   rate = A_cw18 * (44 - 18) * ks_cw
   with ks_cw = 7
570. Aconfchange_ccw18: A_ccw18 => A_ccw19
   rate = A_ccw18 * (44 - 18) * ks_cc
   with ks_cc = 7
571. Aconfchange_cw19: A_cw19 => A_cw20
   rate = A_cw19 * (44 - 19) * ks_cw
   with ks_cw = 7
572. Aconfchange_ccw19: A_ccw19 => A_ccw20
   rate = A_ccw19 * (44 - 19) * ks_cc
   with ks_cc = 7
573. Aconfchange_cw20: A_cw20 => A_cw21
   rate = A_cw20 * (44 - 20) * ks_cw
   with ks_cw = 7
574. Aconfchange_ccw20: A_ccw20 => A_ccw21
   rate = A_ccw20 * (44 - 20) * ks_cc
   with ks_cc = 7